factor 420 biosynthesis I (archaea)

Organisms with evidence: Methanocaldococcus jannaschii, Mycobacterium tuberculosis variant bovis, Mycetohabitans rhizoxinica, Methanothermobacter thermautotrophicus
Source: MetaCyc
The source copy stores no step order; order and directions below are inferred from shared metabolites.

Reaction steps:
1. S-adenosyl-L-methionine + 5-amino-6-(D-ribitylamino)uracil + L-tyrosine => 5-amino-5-(4-hydroxybenzyl)-6-(D-ribitylimino)-5,6-dihydrouracil + 2-iminoacetate + 5'-deoxyadenosine + L-methionine + 2 H+ (EC 2.5.1.147; RXN-19229)
   enzyme: 5-amino-6-(D-ribitylamino)uracil--L-tyrosine 4-methylphenol transferase [Methanocaldococcus jannaschii], encoded by cofH (MJ1431)
   enzyme: 5-amino-6-(D-ribitylamino)uracil--L-tyrosine 4-methylphenol transferase [Mycobacterium bovis], encoded by fbiC (BQ2027_MB1206)
   enzyme: 5-amino-6-(D-ribitylamino)uracil--L-tyrosine 4-methylphenol transferase [Mycetohabitans rhizoxinica], encoded by fbiC (E5ASS1)
2. S-adenosyl-L-methionine + 5-amino-5-(4-hydroxybenzyl)-6-(D-ribitylimino)-5,6-dihydrouracil => 7,8-didemethyl-8-hydroxy-5-deazariboflavin + 5'-deoxyadenosine + L-methionine + ammonium + H+ (EC 4.3.1.32; RXN-19230)
   enzyme: 7,8-didemethyl-8-hydroxy-5-deazariboflavin synthase [Methanocaldococcus jannaschii], encoded by cofG (MJ0446)
   enzyme: 7,8-didemethyl-8-hydroxy-5-deazariboflavin synthase [Mycobacterium bovis], encoded by fbiC (BQ2027_MB1206)
   enzyme: 7,8-didemethyl-8-hydroxy-5-deazariboflavin synthase [Mycetohabitans rhizoxinica], encoded by fbiC (E5ASS1)
3. (2S)-2-phospholactate + GTP + H+ => (2S)-lactyl-2-diphospho-5'-guanosine + diphosphate (EC 2.7.7.68; RXN-21088)
   enzyme: phosphoenolpyruvate guanylyltransferase [Methanocaldococcus jannaschii], encoded by cofC (MJ0887)
4. (2S)-lactyl-2-diphospho-5'-guanosine + 7,8-didemethyl-8-hydroxy-5-deazariboflavin => oxidized factor 420-0 + GMP + H+ (EC 2.7.8.28; RXN-21089)
   enzyme: phosphoenolpyruvate transferase transferase [Methanocaldococcus jannaschii], encoded by cofD (MJ1256)
   follows step 2
5. 5,10-methylene-tetrahydromethanopterin + an oxidized factor 420 + H+ <=> 5,10-methenyltetrahydromethanopterin + a reduced factor 420 (EC 1.5.98.1; 1.5.99.9-RXN)
   enzyme: F420-dependent methylene-H4MPT dehydrogenase, gene not recorded (protein Mtd)
   enzyme: F420-dependent methylene-H4SPT dehydrogenase, gene not recorded (protein Mtd); cofactors: oxidized factor 420-2; inhibited by cibacron blue 3GA (competitive)
   enzyme: F420-dependent methylene-H4MPT dehydrogenase [Methanothermobacter thermautotrophicus], encoded by mtd

Genes (6): cofH, fbiC, cofG, cofC, cofD, mtd

Identifier: PWY-8112
Synonyms: F420 biosynthesis I; coenzyme F420 biosynthesis I
Pathway class: Factor 420 Biosynthesis
Expected taxonomic range: Archaea
Key reactions: phosphoenolpyruvate guanylyltransferase
